EC 1.1.3.8: L-gulonolactone oxidase (BRENDA) (part 2 of 2)
Reaction: L-gulono-1,4-lactone + O2 = L-xylo-hex-2-ulono-1,4-lactone + H2O2

Protein in Grifola frondosa: studied in [Okamura 2001]
Reaction and mechanism in Grifola frondosa: L-gulono-1,4-lactone + O2 = L-xylo-hex-2-ulono-1,4-lactone + H2O2 (product isomerizes spontaneously to L-ascorbate) [Okamura 2001]
Natural substrates and products in Grifola frondosa: L-gulono-1,4-lactone + O2 -> L-xylo-hex-3-ulonolactone + H2O2 [Okamura 2001]
Substrates and products in Grifola frondosa: D-glucono-1,4-lactone + O2 -> ? (4% as active as L-gulono-1,4-lactone) [Okamura 2001]; D-mannono-1,4-lactone + O2 -> ? (25% as active as L-gulono-1,4-lactone) [Okamura 2001]; L-galactono-1,4-lactone + O2 -> L-ascorbic acid + H2O2 (2% as active as L-gulono-1,4-lactone) [Okamura 2001]; L-gulono-1,4-lactone + O2 -> L-xylo-hex-3-ulonolactone + H2O2 (product: product isomerizes spontaneously to L-ascorbate) [Okamura 2001]; L-idono-1,4-lactone + O2 -> ? (3% as active as L-gulono-1,4-lactone) [Okamura 2001]
Cofactors in Grifola frondosa: flavin (covalently bound, flavoenzyme) [Okamura 2001]
KM in Grifola frondosa: 24 mM for L-gulono-1,4-lactone [Okamura 2001]
Source tissue in Grifola frondosa: fruit body (fresh) [Okamura 2001]
Molecular weight in Grifola frondosa: 250000 Da (gel filtration) [Okamura 2001]
pH optimum in Grifola frondosa: 7 [Okamura 2001]
Temperature optimum in Grifola frondosa: 45 °C [Okamura 2001]

Protein in Capra hircus: studied in [Nishikimi 1979, Nishikimi 1976]
Reaction and mechanism in Capra hircus: L-gulono-1,4-lactone + O2 = L-xylo-hex-2-ulono-1,4-lactone + H2O2 (product isomerizes spontaneously to L-ascorbate) [Nishikimi 1979, Nishikimi 1976]
Natural substrates and products in Capra hircus: L-gulono-1,4-lactone + O2 -> L-xylo-hex-3-ulonolactone + H2O2 [Nishikimi 1979, Nishikimi 1976]
Cofactors in Capra hircus: FAD (8alpha-(N1-histidyl)riboflavin is the cofactor structure determined by high-voltage paper electrophoresis) [Nishikimi 1979]; flavin (covalently bound, flavoenzyme) [Nishikimi 1976]
KM in Capra hircus: 0.15 mM for L-gulono-1,4-lactone [Nishikimi 1979, Nishikimi 1976]
Specific activity in Capra hircus: 2.05 µmol/min/mg [Nishikimi 1979, Nishikimi 1976]
Localisation in Capra hircus: microsome [Nishikimi 1979]
Source tissue in Capra hircus: liver [Nishikimi 1979]
Subunits in Capra hircus: oligomer (x * 51000, SDS-PAGE) [Nishikimi 1979, Nishikimi 1976]
Molecular weight in Capra hircus: 51000 Da (x * 51000, SDS-PAGE) [Nishikimi 1979, Nishikimi 1976]; 500000 Da (gel filtration) [Nishikimi 1979, Nishikimi 1976]
pH optimum in Capra hircus: 7.5 [Nishikimi 1976]
Temperature optimum in Capra hircus: 37 °C [Nishikimi 1976]

Protein in Limulus polyphemus: studied in [Wallace 1985]
Reaction and mechanism in Limulus polyphemus: L-gulono-1,4-lactone + O2 = L-xylo-hex-2-ulono-1,4-lactone + H2O2 (product isomerizes spontaneously to L-ascorbate) [Wallace 1985]
Natural substrates and products in Limulus polyphemus: L-gulono-1,4-lactone + O2 -> L-xylo-hex-3-ulonolactone + H2O2 [Wallace 1985]
Substrates and products in Limulus polyphemus: L-gulono-1,4-lactone + O2 -> L-xylo-hex-3-ulonolactone + H2O2 (product: product isomerizes spontaneously to L-ascorbate) [Wallace 1985]
Source tissue in Limulus polyphemus: central nervous system [Wallace 1985]; gut [Wallace 1985]; heart [Wallace 1985]; hepatopancreas [Wallace 1985]; muscle [Wallace 1985]
pH optimum in Limulus polyphemus: 7.4 [Wallace 1985]
Thermal stability in Limulus polyphemus: 100 °C (after 5 min no activity) [Wallace 1985]
Stability in Limulus polyphemus: sodium deoxycholate diminishes the stability of L-gulonolactone oxidase at 37°C [Wallace 1985]
Names used in Limulus polyphemus: GLO [Wallace 1985]

Protein in Scyliorhinus torazame: studied in [Nam 2002]; GULO (Q90YK3) (cloudy catshark) [Ocalewicz 2010]
Natural substrates and products in Scyliorhinus torazame: L-gulono-1,4-lactone + O2 -> L-xylo-hex-3-ulonolactone + H2O2 (key enzyme for L-ascorbic acid biosynthesis) [Nam 2002]
Function in Scyliorhinus torazame: physiological function (L-gulono-gamma-lactone oxidase is a key enzyme required during the synthesis of L-ascorbic acid) [Ocalewicz 2010]
Source tissue in Scyliorhinus torazame: kidney (no activity in any other tissue tested) [Nam 2002]; blood [Ocalewicz 2010]; kidney [Ocalewicz 2010]; liver [Ocalewicz 2010]
Subunits in Scyliorhinus torazame: x * 50976, calculation from nucleotide sequence [Nam 2002]
Molecular weight in Scyliorhinus torazame: 50976 Da (x * 50976, calculation from nucleotide sequence) [Nam 2002]
Cloning in Scyliorhinus torazame: biologically functional GLO activity is obtained by direct delivery of an expression vector containing the GLO cDNA into kidney of Silurus asotus, which lacks endogenous GLO [Nam 2002]
Names used in Scyliorhinus torazame: GULO [Ocalewicz 2010]; L-gulono-gamma-lactone oxidase [Ocalewicz 2010]

Protein in Acipenser persicus: studied in [Akbarzadeh 2011, Akbarzadeh 2013]
Natural substrates and products in Acipenser persicus: L-gulono-1,4-lactone + O2 -> L-ascorbate + H2O2 [Akbarzadeh 2011]
Function in Acipenser persicus: metabolism (L-gulono-gamma-lactone oxidase is a key enzyme for the biosynthesis of ascorbate, it catalyzes the final step of ascorbate biosynthesis in which L-gulonolactone is oxidized to ascorbate) [Akbarzadeh 2011]; physiological function (L-gulono-gamma-lactone oxidase is a key enzyme for the biosynthesis of ascorbate, which is essential for several cellular functions. The fish vitamin C requirements are highest during early life stages) [Akbarzadeh 2011]
Expression in Acipenser persicus: up-regulated (mRNA expression of GULO gene is evaluated during the early development of Persian sturgeon) [Akbarzadeh 2011]
Source tissue in Acipenser persicus: mRNA expression of GULO gene is evaluated during the early development of Persian sturgeon, quantitative real-time PCR expression analysis, overview. Expression is highest at the embryonic stage, 2 days before hatching, and starts to decline from hatching of larvae to the rest of the developmental time-points [Akbarzadeh 2011]; embryo [Akbarzadeh 2013]; larva [Akbarzadeh 2013]; GULO expression occurs throughout the early fish development, during hatching in the embryonic stage, but also in late larval stage and before hatching, overview [Akbarzadeh 2013]
Cloning in Acipenser persicus: quantitative real-time PCR expression analysis [Akbarzadeh 2011]
Names used in Acipenser persicus: GULO [Akbarzadeh 2011, Akbarzadeh 2013]; L-gulono-gamma-lactone oxidase [Akbarzadeh 2011, Akbarzadeh 2013]

Protein in Mucuna sempervirens: A0A290U7F5 [Zhou 2018]
Substrates and products in Mucuna sempervirens: D-glucono-1,4-lactone + O2 -> ? + H2O2 [Zhou 2018]; D-glucose + O2 -> ? [Zhou 2018]; L-fructose + O2 -> ? [Zhou 2018]; L-galactono-1,4-lactone + O2 -> L-ascorbic acid + H2O2 [Zhou 2018]; L-gulono-1,4-lactone + O2 -> L-ascorbate + H2O2 [Zhou 2018]; no substrates: raffinose, mannose, sucrose, arabinose, and ascorbate [Zhou 2018]
Source tissue in Mucuna sempervirens: flower [Zhou 2018]; nectary (before blooming) [Zhou 2018]
Subunits in Mucuna sempervirens: x * 61962, calculated from sequence and SDS-PAGE [Zhou 2018]
pI in Mucuna sempervirens: 6.7 (isoelectric focusing) [Zhou 2018]
Names used in Mucuna sempervirens: GulLO [Zhou 2018]

Protein in Acipenser transmontanus: white sturgeon [Moreau 2003]; studied in [Cho 2007]
Source tissue in Acipenser transmontanus: kidney (increase of dietary levels of alpha-tocopherol and/or ascorbic acid lower kidneys enzymic activity) [Moreau 2003]; kidney [Cho 2007]
Subunits in Acipenser transmontanus: x * 50529, calculated from sequence [Cho 2007]
Molecular weight in Acipenser transmontanus: 50529 Da (x * 50529, calculated from sequence) [Cho 2007]
pI in Acipenser transmontanus: 6.41 (calculated from sequence) [Cho 2007]
Application in Acipenser transmontanus: nutrition (increase of dietary levels of alpha-tocopherol and/or ascorbic acid lower kidneys enzymic activity) [Moreau 2003]
Names used in Acipenser transmontanus: GULO [Cho 2007]; L-gulono-gamma-lactone oxidase [Cho 2007]

Protein in Mycobacterium tuberculosis: studied in [Wolucka 2006]
Substrates and products in Mycobacterium tuberculosis: L-glucono-1,4-lactone + O2 <=> L-xylo-hex-3-ulonolactone + H2O2 [Wolucka 2006]; L-gulono-1,4-lactone + O2 <=> L-xylo-hex-2-ulono-1,4-lactone + H2O2 [Wolucka 2006]
Inhibitors (-) in Mycobacterium tuberculosis: Cu2+ [Wolucka 2006]; N-ethylmaleimide [Wolucka 2006]; Zn2+ [Wolucka 2006]
KM in Mycobacterium tuberculosis: 5.5 mM for L-gulono-1,4-lactone (the FAD-binding motif Rv1771 protein is a metalloenzyme that oxidizes L-gulono-1,4-lactone) [Wolucka 2006]
pH optimum in Mycobacterium tuberculosis: 7.5-8 [Wolucka 2006]
Names used in Mycobacterium tuberculosis: GLO [Wolucka 2006]; L-gulono-1,4-lactone dehydrogenase [Wolucka 2006]

Protein in Pelodiscus sinensis: studied in [Gong 2011]
Natural substrates and products in Pelodiscus sinensis: L-gulono-1,4-lactone + O2 -> L-ascorbate + H2O2 [Gong 2011]
Function in Pelodiscus sinensis: metabolism (L-gulono-gamma-lactone oxidase is a key enzyme for the biosynthesis of ascorbate, it catalyzes the final step of ascorbate biosynthesis in which L-gulonolactone is oxidized to ascorbate) [Gong 2011]
Source tissue in Pelodiscus sinensis: kidney [Gong 2011]; no expression in brain, spleen, liver, gut, and muscle [Gong 2011]
Subunits in Pelodiscus sinensis: x * 50600, about, sequence calculation [Gong 2011]
Molecular weight in Pelodiscus sinensis: 50600 Da (x * 50600, about, sequence calculation) [Gong 2011]
pI in Pelodiscus sinensis: 6.54 (sequence calculation) [Gong 2011]
Cloning in Pelodiscus sinensis: DNA and amino acid sequence determination and analysis, phylogenetic tree [Gong 2011]
Names used in Pelodiscus sinensis: GLO [Gong 2011]

Protein in Solanum lycopersicum: studied in [Lim 2012]
Natural substrates and products in Solanum lycopersicum: L-gulono-1,4-lactone + O2 -> L-ascorbate + H2O2 [Lim 2012]
Function in Solanum lycopersicum: transgenic plants with increased vitamin C content in the fruit show enhanced tolerance to abiotic stresses induced by methyl viologen, NaCl, and mannitol as compared with wild-type plants. The leaf disc senescence assay show better tolerance in transgenic plants by retaining higher chlorophyll content compared with wild-type plants, phenotypes, overview [Lim 2012]
Source tissue in Solanum lycopersicum: fruit [Lim 2012]; leaf [Lim 2012]
pH optimum in Solanum lycopersicum: 7 (assay at) [Lim 2012]
Cloning in Solanum lycopersicum: overexpression in transgenic tomato fruits using the Agrobacterium tumefaciens strain EHA 105 and CaMV35S constitutive promoter in transfection, semi-quantitative RT-PCR expression analysis. Compared with wild-type, ascorbic acid is 1.5fold higher in red fruits from transgenic plants. Overexpression of GLOase improves tolerance to salt stress of tomato plant [Lim 2012]
Names used in Solanum lycopersicum: GLOase [Lim 2012]; L-gulono-gamma-lactone oxidase [Lim 2012]

Protein in Saccharomyces cerevisiae: similar enzyme: L-galactono-1,4-lactone oxidase [Bleeg 1982, Nishikimi 1978]
Reaction and mechanism in Saccharomyces cerevisiae: L-gulono-1,4-lactone + O2 = L-xylo-hex-2-ulono-1,4-lactone + H2O2 (product isomerizes spontaneously to L-ascorbate) [Nishikimi 1978]
Natural substrates and products in Saccharomyces cerevisiae: L-gulono-1,4-lactone + O2 -> L-xylo-hex-3-ulonolactone + H2O2 (the enzyme has a configurational specificity for the hydroxyl group at C(2)) [Nishikimi 1978]
Substrates and products in Saccharomyces cerevisiae: D-altrono-1,4-lactone + O2 -> ? [Bleeg 1982]; L-galactono-1,4-lactone + O2 -> L-ascorbic acid + H2O2 [Bleeg 1982, Nishikimi 1978]; L-gulono-1,4-lactone + O2 -> L-xylo-hex-3-ulonolactone + H2O2 (the enzyme has a configurational specificity for the hydroxyl group at C-2) [Nishikimi 1978]
Cofactors in Saccharomyces cerevisiae: flavin (covalently bound, flavoenzyme) [Nishikimi 1978]
Localisation in Saccharomyces cerevisiae: mitochondrion [Nishikimi 1978]

Protein in Sus scrofa: studied in [Ching 2001]
Reaction and mechanism in Sus scrofa: L-gulono-1,4-lactone + O2 = L-xylo-hex-2-ulono-1,4-lactone + H2O2 (product isomerizes spontaneously to L-ascorbate) [Ching 2001]
Natural substrates and products in Sus scrofa: L-gulono-1,4-lactone + O2 -> L-xylo-hex-3-ulonolactone + H2O2 [Ching 2001]
Substrates and products in Sus scrofa: L-gulono-1,4-lactone + O2 -> L-xylo-hex-3-ulonolactone + H2O2 (product: product isomerizes spontaneously to L-ascorbate) [Ching 2001]
Cofactors in Sus scrofa: flavin (covalently bound, flavoenzyme) [Ching 2001]
Inhibitors (-) in Sus scrofa: L-ascorbic acid (high concentration supresses liver enzyme activity) [Ching 2001]
Names used in Sus scrofa: GLO [Ching 2001]

Protein in Lithobates catesbeianus: studied in [Nishikimi 1981, Nishikimi 1977]
Reaction and mechanism in Lithobates catesbeianus: L-gulono-1,4-lactone + O2 = L-xylo-hex-2-ulono-1,4-lactone + H2O2 (product isomerizes spontaneously to L-ascorbate) [Nishikimi 1981, Nishikimi 1977]
Natural substrates and products in Lithobates catesbeianus: L-gulono-1,4-lactone + O2 -> L-xylo-hex-3-ulonolactone + H2O2 [Nishikimi 1981, Nishikimi 1977]
Substrates and products in Lithobates catesbeianus: L-gulono-1,4-lactone + O2 -> L-xylo-hex-3-ulonolactone + H2O2 (product: product isomerizes spontaneously to L-ascorbate) [Nishikimi 1981, Nishikimi 1977]
Cofactors in Lithobates catesbeianus: flavin (covalently bound, flavoenzyme) [Nishikimi 1981, Nishikimi 1977]
Localisation in Lithobates catesbeianus: microsome [Nishikimi 1981, Nishikimi 1977]
Source tissue in Lithobates catesbeianus: kidney [Nishikimi 1981, Nishikimi 1977]

Protein in Mustelus manazo: studied in [Cho 2007]
Source tissue in Mustelus manazo: kidney [Cho 2007]
Subunits in Mustelus manazo: x * 51405, calculated from sequence [Cho 2007]
Molecular weight in Mustelus manazo: 51405 Da (x * 51405, calculated from sequence) [Cho 2007]
pI in Mustelus manazo: 7.62 (calculated from sequence) [Cho 2007]
Names used in Mustelus manazo: GULO [Cho 2007]; L-gulono-gamma-lactone oxidase [Cho 2007]

Protein in Triakis scyllium: studied in [Cho 2007]
Source tissue in Triakis scyllium: kidney [Cho 2007]
Subunits in Triakis scyllium: x * 51217, calculated from sequence [Cho 2007]
Molecular weight in Triakis scyllium: 51217 Da (x * 51217, calculated from sequence) [Cho 2007]
pI in Triakis scyllium: 8.01 (calculated from sequence) [Cho 2007]
Names used in Triakis scyllium: GULO [Cho 2007]; L-gulono-gamma-lactone oxidase [Cho 2007]

Protein in Acipenser baerii: Siberian sturgeon [Ocalewicz 2010]
Function in Acipenser baerii: physiological function (L-gulono-gamma-lactone oxidase is a key enzyme required during the synthesis of L-ascorbic acid) [Ocalewicz 2010]
Source tissue in Acipenser baerii: blood [Ocalewicz 2010]; kidney [Ocalewicz 2010]; liver [Ocalewicz 2010]
Names used in Acipenser baerii: GULO [Ocalewicz 2010]; L-gulono-gamma-lactone oxidase [Ocalewicz 2010]

Protein in Acipenser fulvescens: lake sturgeon [Ocalewicz 2010]
Function in Acipenser fulvescens: physiological function (L-gulono-gamma-lactone oxidase is a key enzyme required during the synthesis of L-ascorbic acid) [Ocalewicz 2010]
Source tissue in Acipenser fulvescens: blood [Ocalewicz 2010]; kidney [Ocalewicz 2010]; liver [Ocalewicz 2010]
Names used in Acipenser fulvescens: GULO [Ocalewicz 2010]; L-gulono-gamma-lactone oxidase [Ocalewicz 2010]

Protein in Amia calva: bowfin [Ocalewicz 2010]
Function in Amia calva: physiological function (L-gulono-gamma-lactone oxidase is a key enzyme required during the synthesis of L-ascorbic acid) [Ocalewicz 2010]
Source tissue in Amia calva: blood [Ocalewicz 2010]; kidney [Ocalewicz 2010]; liver [Ocalewicz 2010]
Names used in Amia calva: GULO [Ocalewicz 2010]; L-gulono-gamma-lactone oxidase [Ocalewicz 2010]

Protein in Cyprinus carpio: studied in [Ocalewicz 2010]
Function in Cyprinus carpio: physiological function (L-gulono-gamma-lactone oxidase is a key enzyme required during the synthesis of L-ascorbic acid) [Ocalewicz 2010]
Source tissue in Cyprinus carpio: blood [Ocalewicz 2010]; kidney [Ocalewicz 2010]; liver [Ocalewicz 2010]
Names used in Cyprinus carpio: GULO [Ocalewicz 2010]; L-gulono-gamma-lactone oxidase [Ocalewicz 2010]

Protein in Isoodon macrourus: brindled bandicoot [Birney 1979]
Reaction and mechanism in Isoodon macrourus: L-gulono-1,4-lactone + O2 = L-xylo-hex-2-ulono-1,4-lactone + H2O2 (product isomerizes spontaneously to L-ascorbate) [Birney 1979]
Natural substrates and products in Isoodon macrourus: L-gulono-1,4-lactone + O2 -> L-xylo-hex-3-ulonolactone + H2O2 [Birney 1979]
Substrates and products in Isoodon macrourus: L-gulono-1,4-lactone + O2 -> L-xylo-hex-3-ulonolactone + H2O2 (product: product isomerizes spontaneously to L-ascorbate) [Birney 1979]
Source tissue in Isoodon macrourus: kidney (relatively high levels of gulonolactone oxidase in kidney and liver) [Birney 1979]; liver (relatively high levels of gulonolactone oxidase in kidney and liver) [Birney 1979]

Protein in Perameles nasuta: long-nosed bandicoot [Birney 1979]
Reaction and mechanism in Perameles nasuta: L-gulono-1,4-lactone + O2 = L-xylo-hex-2-ulono-1,4-lactone + H2O2 (product isomerizes spontaneously to L-ascorbate) [Birney 1979]
Natural substrates and products in Perameles nasuta: L-gulono-1,4-lactone + O2 -> L-xylo-hex-3-ulonolactone + H2O2 [Birney 1979]
Substrates and products in Perameles nasuta: L-gulono-1,4-lactone + O2 -> L-xylo-hex-3-ulonolactone + H2O2 (product: product isomerizes spontaneously to L-ascorbate) [Birney 1979]
Source tissue in Perameles nasuta: kidney (relatively high levels of gulonolactone oxidase in kidney and liver) [Birney 1979]; liver (relatively high levels of gulonolactone oxidase in kidney and liver) [Birney 1979]

Protein in Notamacropus rufogriseus / Thylogale thetis: studied in [Birney 1979]
Reaction and mechanism in Notamacropus rufogriseus / Thylogale thetis: L-gulono-1,4-lactone + O2 = L-xylo-hex-2-ulono-1,4-lactone + H2O2 (product isomerizes spontaneously to L-ascorbate) [Birney 1979]
Natural substrates and products in Notamacropus rufogriseus / Thylogale thetis: L-gulono-1,4-lactone + O2 -> L-xylo-hex-3-ulonolactone + H2O2 [Birney 1979]
Substrates and products in Notamacropus rufogriseus / Thylogale thetis: L-gulono-1,4-lactone + O2 -> L-xylo-hex-3-ulonolactone + H2O2 (product: product isomerizes spontaneously to L-ascorbate) [Birney 1979]
Source tissue in Notamacropus rufogriseus / Thylogale thetis: liver (primary locus of ascorbate is in liver) [Birney 1979]

Protein in Ornithorhynchus anatinus / Tachyglossus aculeatus: studied in [Birney 1979]
Reaction and mechanism in Ornithorhynchus anatinus / Tachyglossus aculeatus: L-gulono-1,4-lactone + O2 = L-xylo-hex-2-ulono-1,4-lactone + H2O2 (product isomerizes spontaneously to L-ascorbate) [Birney 1979]
Natural substrates and products in Ornithorhynchus anatinus / Tachyglossus aculeatus: L-gulono-1,4-lactone + O2 -> L-xylo-hex-3-ulonolactone + H2O2 [Birney 1979]
Substrates and products in Ornithorhynchus anatinus / Tachyglossus aculeatus: L-gulono-1,4-lactone + O2 -> L-xylo-hex-3-ulonolactone + H2O2 (product: product isomerizes spontaneously to L-ascorbate) [Birney 1979]
Source tissue in Ornithorhynchus anatinus / Tachyglossus aculeatus: kidney (primary locus of ascorbate is in liver) [Birney 1979]

Protein in Oryctolagus cuniculus: rabbit [Nishikimi 1977]
Localisation in Oryctolagus cuniculus: microsome [Nishikimi 1977]
Source tissue in Oryctolagus cuniculus: liver [Nishikimi 1977]

Protein in no activity in Cavia porcellus: guinea pig [Braun 1999, Krasnov 1998, Yagi 1997, Koshizaka 1988, Nishikimi 1979, Nishikimi 1977]; studied in [Kenney 1976, Nakagawa 1975]

Protein in Agrobacterium tumefaciens: transgenic plants of Lattuca sativa inoculated with Agrobacterium tumefaciens harboring a plasmid with enzyme gene [Kim 2004]
Application in Agrobacterium tumefaciens: nutrition (up to 4fold increased vitamin C levels in lettuce by overexpression of enzyme) [Kim 2004]

Protein in unidentified: studied in [Henriques 2019]
Function in unidentified: physiological function (GULO is an old gene that predates the separation of Animals and Fungi. A GULO gene is present in the non-Bilateria Placozoa, Myxozoa and Anthozoa groups,and in Protostomians, in the Araneae family, the Gastropoda class, the Acari subclass, and the Priapulida, Annelida and Brachiopoda phyla lineages. Within Protostomes, GULO has been lost multiple times in large taxonomic groups, namely the Pancrustacea, Nematoda, Platyhelminthes and Bivalvia groups, a pattern similar to that reported for Vertebrate species) [Henriques 2019]

Protein in no activity in Homo sapiens: studied in [Braun 1999, Yagi 1997, Koshizaka 1988, Nishikimi 1979, Troadec 2008, Ching 2014]

Protein in no activity in primates: studied in [Braun 1999, Yagi 1997, Koshizaka 1988, Nishikimi 1979, Nishikimi 1977, Kenney 1976, Nakagawa 1975]

Protein in no activity in Oncorhynchus mykiss: teleost fish rainbow trout [Krasnov 1998]

Protein in Silurus asotus: studied in [Nam 2002]

Protein in no activity in Mus musculus: studied in [Yan 2007, Lee 2008]

Protein in Arabidopsis thaliana Col-0: studied in [Lisko 2013]

References:
[Bleeg 1982] Bleeg, H.S.; Christensen, F. Biosynthesis of ascorbate in yeast. Purification of L-galactono-1,4-lactone oxidase with properties different from mammalian L-gulonolactone oxidase (1982), Eur. J. Biochem., 127, 391-396.
[Nishikimi 1978] Nishikimi, M.; Noguchi, E.; Yagi, K. Occurrence in yeast of L-galactonolactone oxidase which is similar to a key enzyme for ascorbic acid biosynthesis in animals, L-gulonolactone oxidase (1978), Arch. Biochem. Biophys., 191, 479-486.
[Ching 2001] Ching, S.; Mahan, D.C.; Dabrowski, K. Liver L-gulonolactone oxidase activity and tissue ascorbic acid concentrations in nursing pigs and the effect of various weaning ages (2001), J. Nutr., 131, 2002-2006.
[Okamura 2001] Okamura, M. Purification and properties of L-gulono-1,4-lactone oxidase from Grifola frondosa (2001), J. Nutr. Sci. Vitaminol., 47, 258-261.
[Braun 1999] Braun, L.; Mile, V.; Schaff, Z.; Csala, M.; Kardon, T.; Mandl, J.; Banhegyi, G. Induction and peroxisomal appearance of gulonolactone oxidase upon clofibrate treatment in mouse liver (1999), FEBS Lett., 458, 359-362.
[Krasnov 1998] Krasnov, A.; Reinisalo, M.; Pitk§nen, T.I.; Nishikimi, M.; M¸lsa, H. Expression of rat gene L-gulono-gamma-lactone oxidase, the key enzyme of L-ascorbic acid biosynthesis, in guinea pig cells and in teleost fish rainbow trout (Oncorhynchus mykiss) (1998), Biochim. Biophys. Acta, 1381, 241-248.
[Yagi 1997] Yagi, K.; Nishimi, M. Expression of recombinant L-gulono-gamma-lactone oxidase (1997), Methods Enzymol., 279, 24-29.
[Koshizaka 1988] Koshizaka, T.; Nishikimi, M.; Ozawa, T.; Yagi, K. Isolation and sequence analysis of a complementary DNA encoding rat liver L-gulono-gamma-lactone oxidase, a key enzyme for L-ascorbic acid biosynthesis (1988), J. Biol. Chem., 263, 1619-1621.
[Wallace 1985] Wallace, C.A.; Jenness, R.; Mullin, R.J.; Herman, W.S. L-gulonolactone oxidase is present in the invertebrate, Limulus polyphemus (1985), Experientia, 41, 485-486.
[Nishikimi 1981] Nishikimi, M.; Yamauchi, N.; Kiuchi, K.; Yagi, K. Homology of L-gulonolactone oxidase of species belonging to Mammalia, Aves, and Amphibia (1981), Experientia, 37, 479-480.
[Birney 1979] Birney, E.C.; Jenness, R.; Hume, I.D. Ascorbic acid biosynthesis in the mammalian kidney (1979), Experientia, 35, 1425-1426.
[Nishikimi 1979] Nishikimi, M. L-Gulono-gamma-lactone oxidase (rat and goat liver) (1979), Methods Enzymol., 62, 24-30.
[Nishikimi 1977] Nishikimi, M.; Kiuchi, K.; Yagi, K. Detection of L-gulono-gamma-lactone oxidase on SDS-polyacrylamide gels by the fluorescence of its covalently bound flavin (1977), FEBS Lett., 81, 323-325.
[Nishikimi 1976] Nishikimi, M.; Tolbert, B.M.; Udenfriend, S. Purification and characterization of L-gulono-gamma-lactone oxidase from rat and goat liver (1976), Arch. Biochem. Biophys., 175, 427-435.
[Kenney 1976] Kenney, W.C.; Edmondson, D.E.; Singer, T.P. Identification of the covalently bound flavin of L-gulono-gamma-lactone oxidase (1976), Biochem. Biophys. Res. Commun., 71, 1194-1200.
[Nakagawa 1975] Nakagawa, H.; Asano, A.; Sato, R. Ascorbate-synthesizing system in rat liver microsomes. II. A peptide-bound flavin as the prosthetic group of L-gulono-gamma-lactone oxidase (1975), J. Biochem., 77, 221-232.
[Nam 2002] Nam, Y.K.; Cho, Y.S.; Douglas, S.E.; Gallant, J.W.; Reith, M.E.; Kim, D.S. Isolation and transient expression of a cDNA encoding L-gulono-gamma-lactone oxidase, a key enzyme for L-ascorbic acid biosynthesis, from the tiger shark Scyliorhinus torazame. (2002), Aquaculture, 209, 271-284.
[Moreau 2003] Moreau, R.; Dabrowski, K. alpha-Tocopherol downregulates gulonolactone oxidase activity in sturgeon (2003), Free Radic. Biol. Med., 34, 1326-1332.
[Kim 2004] Kim, B.K.; Park, S.Y.; Jeon, B.Y.; Hwang, D.Y.; Min, B.W. Metabolic engineering increased vitamin C levels in lettuce by overexpression of a L-gulono-gamma-lactone oxidase (2004), J. Korean Soc. Hort. Sci., 45, 16-20.
[Wolucka 2006] Wolucka, B.A.; Communi, D. Mycobacterium tuberculosis possesses a functional enzyme for the synthesis of vitamin C, L-gulono-1,4-lactone dehydrogenase (2006), FEBS J., 273, 4435-4445.
[Troadec 2008] Troadec, M.; Kaplan, J. Some vertebrates go with the GLO (2008), Cell, 132, 921-922.
[Cho 2007] Cho, Y.S.; Douglas, S.E.; Gallant, J.W.; Kim, K.Y.; Kim, D.S.; Nam, Y.K. Isolation and characterization of cDNA sequences of L-gulono-gamma-lactone oxidase, a key enzyme for biosynthesis of ascorbic acid, from extant primitive fish groups (2007), Comp. Biochem. Physiol. B, 147B, 178-190.
[Yan 2007] Yan, J.; Jiao, Y.; Li, X.; Jiao, F.; Beamer, W.G.; Rosen, C.J.; Gu, W. Evaluation of gene expression profiling in a mouse model of L-gulonolactone oxidase gene deficiency (2007), Genet. Mol. Biol., 30, 322-329.
[Lee 2008] Lee, C.W.; Wang, X.D.; Chien, K.L.; Ge, Z.; Rickman, B.H.; Rogers, A.B.; Varro, A.; Whary, M.T.; Wang, T.C.; Fox, J.G. Vitamin C supplementation does not protect L-gulono-gamma-lactone oxidase-deficient mice from Helicobacter pylori-induced gastritis and gastric premalignancy (2008), Int. J. Cancer, 122, 1068-1076.
[Ocalewicz 2010] Ocalewicz, K.; Dabrowski, K.; Mambrini, M. Evidence for the possible existence of a remnant L-gulono-gamma-lactone oxidase (GULO) gene in a teleost genome (2010), Folia Biol. (Krakow), 58, 51-54.
[Akbarzadeh 2011] Akbarzadeh, A.; Farahmand, H.; Mahjoubi, F.; Nematollahi, M.A.; Leskinen, P.; Rytkoenen, K.; Nikinmaa, M. The transcription of l-gulono-gamma-lactone oxidase, a key enzyme for biosynthesis of ascorbate, during development of Persian sturgeon Acipenser persicus (2011), Comp. Biochem. Physiol. B, 158, 282-288.
[Gong 2011] Gong, X.; Niu, C.; Zhang, Z. cDNA cloning and tissue expression for L-gulonolactone oxidase gene in soft-shelled turtle Pelodiscus sinensis a species with the ability to synthesize ascorbic acid (2011), Fish. Sci., 77, 547-555.
[Lim 2012] Lim, M.; Pulla, R.; Park, J.; Harn, C.; Jeong, B. Over-expression of L-gulono-gamma-lactone oxidase (GLOase) gene leads to ascorbate accumulation with enhanced abiotic stress tolerance in tomato (2012), In Vitro Cell. Dev. Biol. Plant, 48, 453-461.
[Akbarzadeh 2013] Akbarzadeh, A.; Haghbeen, K.; Farahmand, H.; Nematollahi, M.; Nikinmaa, M. The time course of L-gulono-gamma-lactone oxidase expression during the larval ontogeny of fish (Acipenser persicus) (2013), Mar. Freshw. Behav. Physiol., 45, 349-355.
[Ching 2014] Ching, B.; Ong, J.L.; Chng, Y.R.; Chen, X.L.; Wong, W.P.; Chew, S.F.; Ip, Y.K. L-gulono-gamma-lactone oxidase expression and vitamin C synthesis in the brain and kidney of the African lungfish, Protopterus annectens (2014), FASEB J., 28, 3506-3517 .
[Lisko 2013] Lisko, K.A.; Torres, R.; Harris, R.S.; Belisle, M.; Vaughan, M.M.; Jullian, B.; Chevone, B.I.; Mendes, P.; Nessler, C.L.; Lorence, A. Elevating vitamin C content via overexpression of myo-inositol oxygenase and l-gulono-1,4-lactone oxidase in Arabidopsis leads to enhanced biomass and tolerance to abiotic stresses (2013), In Vitro Cell. Dev. Biol. Plant, 49, 643-655 .
[Henriques 2019] Henriques, S.F.; Duque, P.; Lopez-Fernandez, H.; Vazquez, N.; Fdez-Riverola, F.; Reboiro-Jato, M.; Vieira, C.P.; Vieira, J. Multiple independent L-gulonolactone oxidase (GULO) gene losses and vitamin C synthesis reacquisition events in non-Deuterostomian animal species (2019), BMC Evol. Biol., 19, 126 .
[Zhou 2018] Zhou, H.; Milne, R.; Ma, X.; Song, Y.; Fang, J.; Sun, H.; Zha, H. Characterization of a L-gulono-1,4-lactone oxidase like protein in the floral nectar of Mucuna sempervirens, fabaceae (2018), Front. Plant Sci., 9, 1109 .